Itga11: innate immunity interactions
Curated in InnateDB. Organism: Mus musculus.

- Itga11 physically interacts with Stat3 (physical interaction; Itga11 dna). chromatin immunoprecipitation assays, fibroblast, embryonic fibroblast cell line, PMID 18065416